MNXR158041: 3-hydroxacyl-CoA dehydrogenase (14:2 3-hydroxy-(5Z,8Z))

Reaction: 3-hydroxy-(5Z,8Z)-tetradecadienoyl-CoA (MNXM1091838) + NAD(+) (MNXM8) = 3-oxo-(5Z,8Z)-tetradecadienoyl-CoA (MNXM1091912) + NADH (MNXM10)
Not balanced or not checked.
Compounds:
- 3-hydroxy-(5Z,8Z)-tetradecadienoyl-CoA (MNXM1091838; biggM:3htd58coa)
- NAD(+) (MNXM8; chebi:57540), C21H26N7O14P2, charge -1, SMILES NC(=O)C1=CC=C[N+]([C@@H]2O[C@H](COP(=O)([O-])OP(=O)([O-])OC[C@H]3O[C@@H](N4C=NC5=C4N=CN=C5N)[C@H](O)[C@@H]3O)[C@@H](O)[C@H]2O)=C1
- 3-oxo-(5Z,8Z)-tetradecadienoyl-CoA (MNXM1091912; biggM:3otd58coa)
- NADH (MNXM10; chebi:57945), C21H27N7O14P2, charge -2, SMILES NC(=O)C1=CN([C@@H]2O[C@H](COP(=O)([O-])OP(=O)([O-])OC[C@H]3O[C@@H](N4C=NC5=C4N=CN=C5N)[C@H](O)[C@@H]3O)[C@@H](O)[C@H]2O)C=CC1

The same reaction in each source database:
- BiGG HADH142_3H5Z8Z_m (3-hydroxacyl-CoA dehydrogenase (14:2 3-hydroxy-(5Z,8Z))): H+ + Nicotinamide adenine dinucleotide - reduced + 3-oxo-(5Z,8Z)-tetradecadienoyl-CoA = Nicotinamide adenine dinucleotide + 3-hydroxy-(5Z,8Z)-tetradecadienoyl-CoA
- BiGG HADH142_3H5Z8Z_x (3-hydroxacyl-CoA dehydrogenase (14:2 3-hydroxy-(5Z,8Z))): H+ + Nicotinamide adenine dinucleotide - reduced + 3-oxo-(5Z,8Z)-tetradecadienoyl-CoA = Nicotinamide adenine dinucleotide + 3-hydroxy-(5Z,8Z)-tetradecadienoyl-CoA
